Organism: Burkholderia phymatum STM815
Source: RegPrecise 3
Regulator type: Transcription factor
Size: 8 genes in 1 operons
Method: comparative genomics reconstruction; positions are relative to the first gene's start codon

Regulated operons:
- PF02635-COG388-COG2516-COG3153-COG2144-COG438 (RfaG)-Bphy_4566-COG2072 (TrkA). Sites: ATTGATCG-(3)-GTTGATTG at -127 (score 7); TTGGCATA-(3)-GTTGCGTT at -90 (score 5.4). Genes: PF02635 (Bphy_4560): probable GTP cyclohydrolase II/ATPase/Sulphur relay, DsrE/F-like protein; COG388 (Bphy_4561): Nitrilase/cyanide hydratase and apolipoprotein N-acyltransferase (EC 3.5.5.7); COG2516 (Bphy_4562): Biotin synthase-related radical SAM domain protein; COG3153 (Bphy_4563): GCN5-related N-acetyltransferase; COG2144 (Bphy_4564): AIR synthase related protein/Selenophosphate synthetase-related; COG438 (RfaG) (Bphy_4565): Glycosyltransferase; Bphy_4566: NAD/NADP transhydrogenase alpha subunit; COG2072 (TrkA) (Bphy_4567): FAD dependent oxidoreductase.

Regulon: YrdX regulon
Regulator family: GntR/MocR
Regulator locus tag: Bphy_4559
Regulog: YrdX - Burkholderia
